L-histidine biosynthesis in Bacillus cereus (strain ZK / E33L)

Class: Amino-acid biosynthesis

Sub-pathway: L-histidine from 5-phospho-alpha-D-ribose 1-diphosphate
Step 1 of 9: ATP phosphoribosyltransferase, gene hisG (BCE33L1290), UniProt Q63DX3, EC 2.4.2.17
  1-(5-phospho-beta-D-ribosyl)-ATP + diphosphate = 5-phospho-alpha-D-ribose 1-diphosphate + ATP [RHEA:18473]
  Location: Cytoplasm
  Evidence for the pathway: by sequence model
Step 1 of 9: ATP phosphoribosyltransferase regulatory subunit, gene hisZ (BCE33L1289), UniProt Q63DX4
  Location: Cytoplasm
  Function: Required for the first step of histidine biosynthesis. May allow the feedback regulation of ATP phosphoribosyltransferase activity by histidine.
  Evidence for the pathway: by sequence model
Step 2 of 9: Phosphoribosyl-ATP pyrophosphatase, gene hisE (BCE33L1297), UniProt Q63DW6, EC 3.6.1.31
  1-(5-phospho-beta-D-ribosyl)-ATP + H2O = 1-(5-phospho-beta-D-ribosyl)-5'-AMP + diphosphate + H(+) [RHEA:22828]
  Location: Cytoplasm
  Evidence for the pathway: by sequence model
Step 3 of 9: Phosphoribosyl-AMP cyclohydrolase, gene hisI (BCE33L1296), UniProt Q63DW7, EC 3.5.4.19
  1-(5-phospho-beta-D-ribosyl)-5'-AMP + H2O = 1-(5-phospho-beta-D-ribosyl)-5-[(5-phospho-beta-D-ribosylamino)methylideneamino]imidazole-4-carboxamide [RHEA:20049]
  Cofactors: Mg(2+), Zn(2+)
  Location: Cytoplasm
  Function: Catalyzes the hydrolysis of the adenine ring of phosphoribosyl-AMP.
  Evidence for the pathway: by sequence model
Step 4 of 9: 1-(5-phosphoribosyl)-5-[(5-phosphoribosylamino)methylideneamino] imidazole-4-carboxamide isomerase, gene hisA (BCE33L1294), UniProt Q63DW9, EC 5.3.1.16
  1-(5-phospho-beta-D-ribosyl)-5-[(5-phospho-beta-D-ribosylamino)methylideneamino]imidazole-4-carboxamide = 5-[(5-phospho-1-deoxy-D-ribulos-1-ylimino)methylamino]-1-(5-phospho-beta-D-ribosyl)imidazole-4-carboxamide [RHEA:15469]
  Location: Cytoplasm
  Evidence for the pathway: by sequence model
Step 5 of 9: Imidazole glycerol phosphate synthase subunit HisF, gene hisF (BCE33L1295), UniProt Q63DW8, EC 4.3.2.10
  5-[(5-phospho-1-deoxy-D-ribulos-1-ylimino)methylamino]-1-(5-phospho-beta-D-ribosyl)imidazole-4-carboxamide + L-glutamine = D-erythro-1-(imidazol-4-yl)glycerol 3-phosphate + 5-amino-1-(5-phospho-beta-D-ribosyl)imidazole-4-carboxamide + L-glutamate + H(+) [RHEA:24793]
  Location: Cytoplasm
  Evidence for the pathway: by sequence model
Step 5 of 9: Imidazole glycerol phosphate synthase subunit HisH, gene hisH (BCE33L1293), UniProt Q63DX0, EC 4.3.2.10, 3.5.1.2
  5-[(5-phospho-1-deoxy-D-ribulos-1-ylimino)methylamino]-1-(5-phospho-beta-D-ribosyl)imidazole-4-carboxamide + L-glutamine = D-erythro-1-(imidazol-4-yl)glycerol 3-phosphate + 5-amino-1-(5-phospho-beta-D-ribosyl)imidazole-4-carboxamide + L-glutamate + H(+) [RHEA:24793]
  L-glutamine + H2O = L-glutamate + NH4(+) [RHEA:15889]
  Location: Cytoplasm
  Evidence for the pathway: by sequence model
Step 6 of 9: Imidazoleglycerol-phosphate dehydratase, gene hisB (BCE33L1292), UniProt Q63DX1, EC 4.2.1.19
  D-erythro-1-(imidazol-4-yl)glycerol 3-phosphate = 3-(imidazol-4-yl)-2-oxopropyl phosphate + H2O [RHEA:11040]
  Location: Cytoplasm
  Evidence for the pathway: by sequence model
Step 7 of 9: Histidinol-phosphate aminotransferase 1, gene hisC1 (BCE33L1400), UniProt Q63DL4, EC 2.6.1.9
  L-histidinol phosphate + 2-oxoglutarate = 3-(imidazol-4-yl)-2-oxopropyl phosphate + L-glutamate [RHEA:23744]
  Cofactors: pyridoxal 5'-phosphate
  Evidence for the pathway: by sequence model
Step 7 of 9: Histidinol-phosphate aminotransferase 2, gene hisC2 (BCE33L2675), UniProt Q63A05, EC 2.6.1.9
  L-histidinol phosphate + 2-oxoglutarate = 3-(imidazol-4-yl)-2-oxopropyl phosphate + L-glutamate [RHEA:23744]
  Cofactors: pyridoxal 5'-phosphate
  Evidence for the pathway: by sequence model
Step 9 of 9: Histidinol dehydrogenase, gene hisD (BCE33L1291), UniProt Q63DX2, EC 1.1.1.23
  L-histidinol + 2 NAD(+) + H2O = L-histidine + 2 NADH + 3 H(+) [RHEA:20641]
  Cofactors: Zn(2+)
  Function: Catalyzes the sequential NAD-dependent oxidations of L-histidinol to L-histidinaldehyde and then to L-histidine.
  Evidence for the pathway: by sequence model
